Reaction: NADH (MNXM10) + 2 Ascorbate radical (MNXM1106980) = 2 L-ascorbate (MNXM727871) + NAD(+) (MNXM8)
Not balanced or not checked.
Compounds:
- NADH (MNXM10; chebi:57945), C21H27N7O14P2, charge -2, SMILES NC(=O)C1=CN([C@@H]2O[C@H](COP(=O)([O-])OP(=O)([O-])OC[C@H]3O[C@@H](N4C=NC5=C4N=CN=C5N)[C@H](O)[C@@H]3O)[C@@H](O)[C@H]2O)C=CC1
- Ascorbate radical (MNXM1106980; seedM:cpd00766)
- L-ascorbate (MNXM727871; chebi:38290), C6H7O6, charge -1, SMILES O=C1O[C@H]([C@@H](O)CO)C([O-])=C1O
- NAD(+) (MNXM8; chebi:57540), C21H26N7O14P2, charge -1, SMILES NC(=O)C1=CC=C[N+]([C@@H]2O[C@H](COP(=O)([O-])OP(=O)([O-])OC[C@H]3O[C@@H](N4C=NC5=C4N=CN=C5N)[C@H](O)[C@@H]3O)[C@@H](O)[C@H]2O)=C1

The same reaction in each source database:
- ModelSEED: NAD + 2 L-Ascorbate = NADH + 3 H+ + 2 Ascorbate radical
- ModelSEED: NADH + 3 H+ + 2 Ascorbate radical = NAD + 2 L-Ascorbate

Names: NADH:monodehydroascorbate oxidoreductase; AFR; AFR-reductase; MDAsA reductase (NADPH); MDHA; Monodehydroascorbate reductase (NADH); NADH-semidehydroascorbate oxidoreductase; NADH:AFR oxidoreductase; NADH:ascorbate radical oxidoreductase; NADH:semidehydroascorbic acid oxidoreductase; R00095; SDA reductase; SOR; ascorbate free radical reductase; ascorbate free-radical reductase; ascorbic free radical reductase; monodehydroascorbate reductase (NADH); monodehydroascorbate reductase (NADH2); semidehydroascorbate reductase; 1.6.5.4-RXN.m; rxn25_p; rxn25_x
EC numbers: 1.6.5.4 (monodehydroascorbate reductase (NADH))
Source identifiers: ModelSEED rxn00071, ModelSEED rxn27489, ModelSEED rxn32941, ModelSEED rxn32953
MetaNetX MNXR191866
